Polyketide-ACP-Proteins (cpd27896) in ModelSEED biochemistry

formula C14H26N3O8PR2S, charge 0; SMILES *[NH2+][C@@H](COP(=O)([O-])OCC(C)(C)[C@@H](O)C(=O)NCCC(=O)NCCS)C(*)=O

Synonyms: a holo acp domain within a [polyketide synthase]; a polyketide synthase containing an [acp] domain; a polyketide-[acp]; an [acp] domain within a polyketide synthase

MetaCyc Polyketide-ACP-Proteins

Formed in:
- CPD-14358 <=> H+ + (4S)-2-acetyl-3,4,8,10,11,12-hexahydroxy-1,4-dihydrotetracen-1-one + Polyketide-ACP-Proteins (rxn23637)
- Acetoacetate + CPD-14357 <=> CO2 + 1-[4,5,7,10-tetrahydroxy-3-(3-oxobutanoyl)anthracen-2-yl]pentane-1,2,4-trione + Polyketide-ACP-Proteins (rxn23640)
- Rifamycin-Undecaketide-Acps <=> Proansamycin X + Polyketide-ACP-Proteins (rxn25698)
- Actinorhodin-Intermediate-3 <=> H2O + 4-(3'-acetyl-5'-hydroxy-4'-oxo-1',4'-dihydronapthalen-2'-yl)-3-oxobutanoate + Polyketide-ACP-Proteins (rxn26493, EC 4.-.-.-)
- C78-alpha-mycolate-pks13 + D-mannopyranosyl-1-phosphoheptaprenol <=> 6-O-mycolyl-beta-D-mannopyranosyl-1-phosphoheptaprenol + Polyketide-ACP-Proteins (rxn26608)
- C85-cis-methoxy-mycolate-pks13 + D-mannopyranosyl-1-phosphoheptaprenol <=> 6-O-cis-methoxy-mycolyl-beta-D-mannopyranosyl-1-phosphoheptaprenol + Polyketide-ACP-Proteins (rxn26609)
- C86-trans-methoxy-mycolate-pks13 + D-mannopyranosyl-1-phosphoheptaprenol <=> 6-O-trans-methoxy-mycolyl-beta-D-mannopyranosyl-1-phosphoheptaprenol + Polyketide-ACP-Proteins (rxn26610)
- C86-cis-keto-mycolate-pks13 + D-mannopyranosyl-1-phosphoheptaprenol <=> 6-O-cis-keto-mycolyl-beta-D-mannopyranosyl-1-phosphoheptaprenol + Polyketide-ACP-Proteins (rxn26611)
- C87-trans-keto-mycolate-pks13 + D-mannopyranosyl-1-phosphoheptaprenol <=> 6-O-trans-keto-mycolyl-beta-D-mannopyranosyl-1-phosphoheptaprenol + Polyketide-ACP-Proteins (rxn26612)
- H2O + Actinorhodin-Intermediate-4 <=> H+ + 4-(3'-acetyl-5'-hydroxy-4'-oxo-1',4'-dihydronapthalen-2'-yl)-3-oxobutanoate + Polyketide-ACP-Proteins (rxn41906)
- 9-hydroxy-3,5,7,11,13,15,17,19-octaoxohenicosanoyl-[acp] <=> H2O + H+ + Polyketide-ACP-Proteins + 6-[3-hydroxy-2-(3,5,7-trioxononanoyl)phenyl]-3,5-dioxohexanoate (rxn42556)
- NADPH + O2 + L-Methionine + L-Leucine + proto-zwittermicin A-L-alaninyl-[PKS] <=> 2 H2O + NADP + Polyketide-ACP-Proteins + proto-zwittermicin A + pyruvoyl-L-leucyl-L-methionine (rxn47275)
- nonaketide-[ansatrienin PKS] <=> Polyketide-ACP-Proteins + protoansatrienin (rxn57545)
- octaketide-[ansamitomycin PKS] <=> Proansamitocin + Polyketide-ACP-Proteins (rxn57645)
- H2O + O-(atrochrysone carboxylpantetheine-4'-phosphoryl)-L-serine residue <=> H+ + Polyketide-ACP-Proteins + atrochrysone carboxylate (rxn57749)
- L-Arginine + (4E,6E,9S,10E)-12-guanidino-9-hydroxy-10-methyl-3-oxododeca-4,6,10-trienoyl-[CyrF PKS] <=> Ornithine + Polyketide-ACP-Proteins + desulfo-7-deoxycylindrospermopsin (rxn57767)
- H2O + 2 3-methylorsellinoyl-[pks] <=> H+ + 2 Polyketide-ACP-Proteins + 4-O-demethylbarbatate (rxn57817)
- H+ + an undecaketide-[streptovaricin-PKS] <=> Polyketide-ACP-Proteins + prostreptovaricin (rxn57886)
- (6E)-7-(4-hydroxyphenyl)-3,5-dioxohept-6-enoyl-[styrylpyrone synthase] <=> H+ + Bis-noryangonin + Polyketide-ACP-Proteins (rxn57929)
- H+ + an undecaketide-[chaxamycin-PKS] <=> Polyketide-ACP-Proteins + prochaxamycin (rxn57999)
- H+ + a tetradecaketide-[naphthomycin-PKS] <=> Polyketide-ACP-Proteins + pronaphthomycin (rxn58159)
- leinamycin biosynthesis intermediate 5 <=> H+ + Polyketide-ACP-Proteins + leinamycin E (rxn58513)
- (6E)-3,5-dioxo-7-phenylhept-6-enoyl-[styrylpyrone synthase] <=> Polyketide-ACP-Proteins + (E)-4-hydroxy-6-(styryl)pyran-2-one (rxn58728)
- H2O + orsellinoyl-[pks] <=> H+ + Orsellinate + Polyketide-ACP-Proteins (rxn58938)
- 1,4,5-trihydroxy-delta2,3-protoilludene + orsellinoyl-[pks] <=> Polyketide-ACP-Proteins + melleolide F (rxn59388)
- H2O + 2 orsellinoyl-[pks] <=> H+ + Lecanoric acid + 2 Polyketide-ACP-Proteins (rxn59527)
- 1,4,5,10,13-pentahydroxy-delta2,3-protoilludene + orsellinoyl-[pks] <=> Polyketide-ACP-Proteins + melledonol (rxn59680)
- H2O + 3-heptyl-2,4-dihydroxy-6-methylbenzoyl-[pks] + orsellinoyl-[pks] <=> H+ + 2 Polyketide-ACP-Proteins + 4-O-demethylsphaerophorin (rxn59689)
Consumed in:
- 5 NADPH + Acetyl-CoA + 3 H+ + 9 Malonyl-CoA + Polyketide-ACP-Proteins <=> 3 H2O + 5 NADP + 10 CoA + 9 CO2 + CPD-14356 (rxn23632)
- ATP + AHBA + Polyketide-ACP-Proteins <=> PPi + AMP + Amino-Hydroxybenzoyl-Acps (rxn25686)
- 8 H+ + 8 Malonyl-CoA + Polyketide-ACP-Proteins <=> 8 CoA + 8 CO2 + Hepta-oxo-hexadecanoyl-ACPs (rxn26489, EC 2.3.1.-)
- 9 H+ + 9 Malonyl-CoA + Propionyl-CoA + Polyketide-ACP-Proteins <=> 10 CoA + 9 CO2 + 3,5,7,9,11,13,15,17,19-nonaoxohenicosanoyl-[acp] (rxn45346)
- 8 NADPH + O2 + L-Alanine + L-Serine + 12 H+ + Malonyl-CoA + L-Asparagine + Albizziin + Fatty-Acids + Polyketide-ACP-Proteins + Hydroxymalonyl-ACP + Aminomalonyl-PCP <=> 9 H2O + 8 NADP + CoA + 2 CO2 + 2 ACP + proto-zwittermicin A-L-alaninyl-[PKS] (rxn45823)
- Acetyl-CoA + 9 H+ + 9 Malonyl-CoA + Polyketide-ACP-Proteins <=> 10 CoA + 9 CO2 + 3,5,7,9,11,13,15,17,19-nonaoxoicosanoyl-[PKS-acp] (rxn47323)
- ATP + Glycocyamine + Polyketide-ACP-Proteins <=> PPi + AMP + guanidinoacetyl-[polyketide synthase] (rxn57431)
- ATP + AHBA + Polyketide-ACP-Proteins <=> PPi + AMP + 3-amino-5-hydroxybenzoyl-[streptovaricin PKS] (rxn57547)
- Acetyl-CoA + 3 H+ + 3 Malonyl-CoA + Polyketide-ACP-Proteins <=> H2O + 4 CoA + 3 CO2 + orsellinoyl-[pks] (rxn57559)
- ATP + AHBA + Polyketide-ACP-Proteins <=> PPi + AMP + 3-amino-5-hydroxybenzoyl-[chaxamycin PKS] (rxn57602)
- 2 H+ + 2 Malonyl-CoA + 4-Coumaroyl-CoA + Polyketide-ACP-Proteins <=> 3 CoA + 2 CO2 + (6E)-7-(4-hydroxyphenyl)-3,5-dioxohept-6-enoyl-[styrylpyrone synthase] (rxn57647)
- ATP + AHBA + Polyketide-ACP-Proteins <=> PPi + AMP + 3-amino-5-hydroxybenzoyl-[polyketide synthase] (rxn57703)
- ATP + AHBA + Polyketide-ACP-Proteins <=> PPi + AMP + a 3-amino-5-hydroxybenzoyl-[naphthomycin PKS] (rxn57770)
- ATP + AHBA + Polyketide-ACP-Proteins <=> PPi + AMP + 3-amino-5-hydroxybenzoyl-[ansatrienin PKS] (rxn57825)
- 8 H+ + 8 Malonyl-CoA + Polyketide-ACP-Proteins <=> 2 H2O + 8 CoA + 8 CO2 + O-(atrochrysone carboxylpantetheine-4'-phosphoryl)-L-serine residue (rxn58029)
- ATP + AHBA + Polyketide-ACP-Proteins <=> PPi + AMP + 3-amino-5-hydroxybenzoyl-[rifamycin PKS] (rxn58057)
- 4 NADPH + 6 H+ + 6 Malonyl-CoA + CPD-12087 + Polyketide-ACP-Proteins + a D-alanyl-[D-alanyl carrier protein] + an S-adenosyl-L-methionine-[ S-adenosyl-L-methionyl-carrier protein] <=> 4 H2O + 4 NADP + 6 CoA + 6 CO2 + S-Adenosyl-homocysteine + 3 [peptidyl-carrier protein] group + leinamycin biosynthesis intermediate 1 (rxn59448)
- 2 H+ + 2 Malonyl-CoA + Cinnamoyl-CoA + Polyketide-ACP-Proteins <=> 3 CoA + 2 CO2 + (6E)-3,5-dioxo-7-phenylhept-6-enoyl-[styrylpyrone synthase] (rxn59723)
- S-Adenosyl-L-methionine + Acetyl-CoA + 2 H+ + 3 Malonyl-CoA + Polyketide-ACP-Proteins <=> H2O + 4 CoA + 3 CO2 + S-Adenosyl-homocysteine + 3-methylorsellinoyl-[pks] (rxn60444)
- 3 H+ + 3 Malonyl-CoA + Octanoyl-CoA + Polyketide-ACP-Proteins <=> H2O + 4 CoA + 3 CO2 + 3-heptyl-2,4-dihydroxy-6-methylbenzoyl-[pks] (rxn60597)